Target: ACVR1C+ACVR2A
Organism: Homo sapiens
Identifier: complex of P27037_Q8NER5

Regulation collected from pathway and interaction resources:
INHBA+INHBB complex acts on ACVR1C+ACVR2A [CellChatDB, CellPhoneDB, ICELLNET; PMID 22991378, 2457849, 8622651, 8721982]
GDF1 (Embryonic growth/differentiation factor 1) acts on ACVR1C+ACVR2A [Cellinker, ICELLNET; PMID 17287255, 22710174, 27481709]
GDF3 (Growth/differentiation factor 3) acts on ACVR1C+ACVR2A [Cellinker, ICELLNET; PMID 17287255, 22710174, 27481709]
NODAL (Nodal homolog) activates ACVR1C+ACVR2A [HPMR, ICELLNET, KEGG-MEDICUS; PMID 11952836, 17287255, 17878607]
INHBB (Inhibin beta B chain) acts on ACVR1C+ACVR2A [CellChatDB, ICELLNET; PMID 8622651, 8721982]
Signalling regulators without a cited paper, each inhibits ACVR1C+ACVR2A: BAMBI [CellChatDB-cofactors]
Signalling regulators without a cited paper, each acts on ACVR1C+ACVR2A: INHA, INHA+INHBA, INHA+INHBB [CellPhoneDB]; INHBC, INHBE [CellChatDB]
Signalling regulators without a cited paper, each activates ACVR1C+ACVR2A: INHBA [KEGG-MEDICUS]

Intercellular roles and location: cell surface, extracellular, plasma membrane, plasma membrane transmembrane, receptor, transmembrane